Caption: Given the potential of Baboon to phosphorylate and activate dSmad2 and Mad, we present several configurations of Baboon, dSmad2 and Mad interaction that would generate different signaling outputs. In each schematic, only the most relevant pathway components are drawn. The first model represents a logic gate, where the ability of Baboon to phosphorylate Mad is strictly controlled by the expression of dSmad2 in that cell (A). Another model incorporates the observed degradation of dSmad2 in response to Baboon signaling (B). The final model (C) incorporates feed-back or feed-forward of Mad activity through dSmad2 regulation. If P-Mad positively regulated dSmad2 this would prevent the complete loss of dSmad2. Conversely, if P-Mad negatively regulated dSmad2 expression, this would enforce the switch from Baboon signaling through dSmad2 towards Mad.
Paper: R-Smad Competition Controls Activin Receptor Output in Drosophila . Aidan J. Peterson, et al. PLoS One. 2012;7(5):e36548. PMC3341346, F7
Pathway figure: R-Smad Competition Controls Activin Receptor Output in Drosophila
